MNXR175312: serotonin N-acetyltransferase

Reaction: acetyl-CoA + 2-Arylethylamines = N-Acetyl-2-Arylethylamines + CoA
Not balanced or not checked.
EC numbers: 2.3.1.87 (aralkylamine N-acetyltransferase)

The same reaction in each source database:
- ModelSEED rxn19179 (serotonin N-acetyltransferase; AANAT; ARALKYLAMINE-N-ACETYLTRANSFERASE-RXN.c; acetyl-CoA:2-arylethylamine N-acetyltransferase; aralkylamine N-acetyltransferase; arylalkylamine N-acetyltransferase; melatonin rhythm enzyme; serotonin acetylase; serotonin acetyltransferase): Acetyl-CoA + 2-Arylethylamines = CoA + H+ + N-Acetyl-2-Arylethylamines
